Candidate Homo sapiens genes, from OCR of the figure and alias matching: GNAS, MUC2, MUC5AC
Candidate Mus musculus genes, from OCR of the figure and alias matching: Gnas, Muc2, Muc5ac, ras

Caption: (A) The regulation of MUC2 expression in PK-8 cells was predominantly mediated by the GPCR pathway, with synergistic effects of the MAPK pathway and additive effects of the PI3K pathway. Minimal interactions existed among the 3 signaling pathways themselves. (B) MUC2 expression in PCI-35 cells was regulated predominantly by the MAPK pathway and additively by the PI3K pathway, whereas the GPCR pathway was antagonistic. Active interactions existed among the signaling pathways: cAMP was upregulated by active MAPK and downregulated by active PI3K. (C) MUC5AC expression in PK-8 cells was regulated predominantly by the GPCR pathway, the MAPK pathway was antagonistic, and the PI3K pathway played a weak role. (D) MUC5AC expression in PCI-35 cells was regulated predominantly by the MAPK pathway, whereas both the PI3K and GPCR pathways were antagonistic.
Paper: A GNAS Mutation Found in Pancreatic Intraductal Papillary Mucinous Neoplasms Induces Drastic Alterations of Gene Expression Profiles with Upregulation of Mucin Genes. Hirotake Komatsu, et al. PLoS One. 2014;9(2):e87875. PMC3912139, F6
Pathway figure: GNAS Mutation Found in Pancreatic Intraductal Papillary Mucinous Neoplasms Induces Drastic Alterations of Gene Expression Profiles with Upregulation of Mucin Genes
